Organism: Mus musculus
Source: TRRUST v2
Content: regulatory links found by sentence-based text mining and checked by hand

Repressed targets (1):
- Hes1 (hes family bHLH transcription factor 1): PMID 10851137

Targets, direction not stated (1):
- Htr1a (5-hydroxytryptamine (serotonin) receptor 1A): PMID 18499474

Transcription factor: Hes6 (hairy and enhancer of split 6)
